Regulon: LexA regulon
Organism: Ralstonia pickettii 12J
Source: RegPrecise 3
Regulator type: Transcription factor
Regulation mode: repressor
Size: 8 genes in 5 operons
Method: comparative genomics reconstruction; positions are relative to the first gene's start codon
Biological process: SOS response
Effector: DNA damage
Regulator family: LexA
Regulator locus tag: Rpic_1179
Regulog: LexA - Ralstonia

Regulated operons:
- imuA-imuB-dnaE2. Site: TACTGTATATTCATACAGTA at -44 (score 6.4). Genes: imuA (Rpic_4490): Predicted RecA/RadA recombinase; imuB (Rpic_4489): DNA polymerase-like protein PA0670; dnaE2 (Rpic_4488): macromolecule metabolism; macromolecule synthesis, modification; dna - replication, repair, restr./modif..
- recA-recX. Site: CACTGGTTTTTTATACAGTA at -172 (score 5.5). Genes: recA (Rpic_0471): Recombinase A; recX (Rpic_0472): Regulatory protein RecX.
- lexA. Sites: CACTGTATAAAATCACAGCA at -44 (score 5.3); ACCTGTTCAAATATACAGTG at -25 (score 5.4). Genes: lexA (Rpic_1179): SOS-response repressor and protease LexA (EC 3.4.21.88).
- BPSS1334. Sites: AACTGTATATATTCACAGTA at -45 (score 6); AACTGTGAATTTATACAGTG at -26 (score 5.3). Genes: BPSS1334 (Rpic_4716): Conserved hypothetical protein.
- uvrD. Site: TGCTGTATATTCATACAGTT at -40 (score 5.9). Genes: uvrD (Rpic_4129): ATP-dependent DNA helicase II.
